Curated chemical-gene interactions, Comparative Toxicogenomics Database
Organism: Mus musculus

Effects on cell and tissue processes:
- the compound results in decreased membrane lipid catabolic process, in Corpus Striatum (PMID 10446316)

Compound: ropinirole (MeSH C046649)
